Organism: Homo sapiens
Source: CORUM
Cell line: in vitro
Purification: gst pull down
Reference: PMID 10891484

Subunits (2):
- MED1 (mediator complex subunit 1): Mediator of RNA polymerase II transcription subunit 1
- THRB (thyroid hormone receptor beta): Thyroid hormone receptor beta

Complex: MED1-THRB complex
Synonyms: TRAP220-THRB complex
Functions: nucleus; cellular response to thyroid hormone stimulus
Drugs: Using GST-pulldown experiments, it was shown that liothyronine (T3) increases formation of the MED1-THRB complex (PMID: 10891484).
